[histone H3]-dimethyl-L-lysine(36) demethylase
Rhea reaction RHEA:42032

Enzyme classification: EC 1.14.11.27, [histone H3]-dimethyl-L-lysine(36) demethylase
Equation: N(6),N(6)-dimethyl-L-lysyl(36)-[histone H3] + 2 2-oxoglutarate + 2 O2 = L-lysyl(36)-[histone H3] + 2 formaldehyde + 2 succinate + 2 CO2
Left side:
- N(6),N(6)-dimethyl-L-lysyl(36)-[histone H3]: GENERIC:9787; reactive part N(6),N(6)-dimethyl-L-lysine residue (CHEBI:61976, position 36)
- 2 x 2-oxoglutarate [2-oxoglutarate(2−)]: CHEBI:16810; formula C5H4O5, charge -2; SMILES O=C([O-])CCC(=O)C(=O)[O-]
- 2 x O2 [dioxygen]: CHEBI:15379; formula O2, charge 0; SMILES O=O
Right side:
- L-lysyl(36)-[histone H3]: GENERIC:9785; reactive part L-lysine residue (CHEBI:29969, position 36)
- 2 x formaldehyde: CHEBI:16842; formula CH2O, charge 0; SMILES C=O
- 2 x succinate [succinate(2−)]: CHEBI:30031; formula C4H4O4, charge -2; SMILES O=C([O-])CCC(=O)[O-]
- 2 x CO2 [carbon dioxide]: CHEBI:16526; formula CO2, charge 0; SMILES O=C=O
Reaction SMILES (left to right): *N[C@@H](CCCC[NH+](C)C)C(*)=O.O=C([O-])CCC(=O)C(=O)[O-].O=C([O-])CCC(=O)C(=O)[O-].O=O.O=O>>*N[C@@H](CCCC[NH3+])C(*)=O.[H]C([H])=O.[H]C([H])=O.O=C([O-])CCC(=O)[O-].O=C([O-])CCC(=O)[O-].O=C=O.O=C=O
Status: approved, chemically balanced.
Gene Ontology function: GO:0140680 histone H3K36me/H3K36me2 demethylase activity
Cross-references: MetaCyc RXN-13186; KEGG R10056
Comment: Multi-step reaction: RHEA:21788 and RHEA:10784

Enzymes curated in Swiss-Prot (51 proteins, 42 organisms):
- Arabidopsis thaliana (Mouse-ear cress): JMJ30, Lysine-specific demethylase JMJ30 (Q8RWR1; physiological direction left-to-right; experimental; PMID:25132385)
- Homo sapiens (Human): KDM2B, Lysine-specific demethylase 2B (Q8NHM5; experimental; PMID:16362057, PMID:26237645); RIOX1, Ribosomal oxygenase 1 (Q9H6W3; physiological direction left-to-right; by similarity); KDM2A, Lysine-specific demethylase 2A (Q9Y2K7; experimental; PMID:16362057)
- Mus musculus (Mouse): Kdm2a, Lysine-specific demethylase 2A (P59997; by similarity); Kdm2b, Lysine-specific demethylase 2B (Q6P1G2; by similarity); Riox1, Ribosomal oxygenase 1 (Q9JJF3; physiological direction left-to-right; experimental; PMID:19927124)
- Saccharomyces cerevisiae (strain ATCC 204508 / S288c) (Baker's yeast): JHD1, JmjC domain-containing histone demethylation protein 1 (P40034; experimental; PMID:16362057)
- Aedes aegypti (Yellowfever mosquito) (Culex aegypti): AAEL009382, Bifunctional lysine-specific demethylase and histidyl-hydroxylase NO66 (Q16W06)
- Aspergillus fumigatus (strain ATCC MYA-4609 / CBS 101355 / FGSC A1100 / Af293) (Neosartorya fumigata): jhd1, JmjC domain-containing histone demethylation protein 1 (Q4WHB7; by similarity)
- Aspergillus nidulans (strain FGSC A4 / ATCC 38163 / CBS 112.46 / NRRL 194 / M139) (Emericella nidulans): jhd1, JmjC domain-containing histone demethylation protein 1 (Q5AW75; by similarity)
- Bos taurus (Bovine): RIOX1, Ribosomal oxygenase 1 (A5PK74; physiological direction left-to-right; by similarity)
- Branchiostoma floridae (Florida lancelet) (Amphioxus): BRAFLDRAFT_123918, Bifunctional lysine-specific demethylase and histidyl-hydroxylase NO66 (C3XRY1)
- Brugia malayi (Filarial nematode worm): Bm1_53875, Bifunctional lysine-specific demethylase and histidyl-hydroxylase NO66 (A8QFQ3)
- Caenorhabditis briggsae: jmjc-1, Bifunctional lysine-specific demethylase and histidyl-hydroxylase NO66 (A8XEA2); jhdm-1, JmjC domain-containing histone demethylation protein 1 (Q60V67; by similarity)
- Caenorhabditis elegans: jmjc-1, Bifunctional lysine-specific demethylase and histidyl-hydroxylase NO66 (O01658); jhdm-1, JmjC domain-containing histone demethylation protein 1 (Q95Q98; by similarity)
- Candida albicans (strain SC5314 / ATCC MYA-2876) (Yeast): JHD1, JmjC domain-containing histone demethylation protein 1 (Q5A847; by similarity)
- Candida glabrata (strain ATCC 2001 / BCRC 20586 / JCM 3761 / NBRC 0622 / NRRL Y-65 / CBS 138) (Yeast) (Nakaseomyces glabratus): JHD1, JmjC domain-containing histone demethylation protein 1 (Q6FPL6; by similarity)
- Cryptococcus deneoformans (strain B-3501A) (Cryptococcus neoformans var. neoformans serotype D): JHD1, JmjC domain-containing histone demethylation protein 1 (P0CO41; by similarity)
- Cryptococcus deneoformans (strain JEC21 / ATCC MYA-565) (Cryptococcus neoformans var. neoformans serotype D): JHD1, JmjC domain-containing histone demethylation protein 1 (P0CO40; by similarity)
- Culex quinquefasciatus (Southern house mosquito) (Culex pungens): CPIJ008401, Bifunctional lysine-specific demethylase and histidyl-hydroxylase NO66 (B0WMG3)
- Danio rerio (Zebrafish) (Brachydanio rerio): riox1, Ribosomal oxygenase 1 (A3KP59; physiological direction left-to-right; by similarity); kdm8, Lysine-specific demethylase 8 (A8E534)
- Debaryomyces hansenii (strain ATCC 36239 / CBS 767 / BCRC 21394 / JCM 1990 / NBRC 0083 / IGC 2968) (Yeast) (Torulaspora hansenii): JHD1, JmjC domain-containing histone demethylation protein 1 (Q6BXJ4; by similarity)
- Dictyostelium discoideum (Social amoeba): jcdg, Bifunctional lysine-specific demethylase and histidyl-hydroxylase NO66 (Q54K96)
- Drosophila ananassae (Fruit fly): GF20792, Bifunctional lysine-specific demethylase and histidyl-hydroxylase NO66 (B3MSI4)
- Drosophila erecta (Fruit fly): GG18702, Bifunctional lysine-specific demethylase and histidyl-hydroxylase NO66 (B3NU20)
- Drosophila grimshawi (Hawaiian fruit fly) (Idiomyia grimshawi): GH24285, Bifunctional lysine-specific demethylase and histidyl-hydroxylase NO66 (B4JMQ2)
- Drosophila melanogaster (Fruit fly): NO66, Bifunctional lysine-specific demethylase and histidyl-hydroxylase NO66 (Q7K4H4); Kdm2, JmjC domain-containing histone demethylation protein 1 (Q9VHH9; by similarity)
- Drosophila mojavensis (Fruit fly): GI16410, Bifunctional lysine-specific demethylase and histidyl-hydroxylase NO66 (B4L6Q5)
- Drosophila persimilis (Fruit fly): GL12933, Bifunctional lysine-specific demethylase and histidyl-hydroxylase NO66 (B4GUZ2)
- Drosophila pseudoobscura pseudoobscura (Fruit fly): GA27866, Bifunctional lysine-specific demethylase and histidyl-hydroxylase NO66 (B5DUH6)
- Drosophila sechellia (Fruit fly): GM12339, Bifunctional lysine-specific demethylase and histidyl-hydroxylase NO66 (B4I100)
- Drosophila simulans (Fruit fly): GD16684, Bifunctional lysine-specific demethylase and histidyl-hydroxylase NO66 (B4R4H1)
- Drosophila virilis (Fruit fly): GJ17031, Bifunctional lysine-specific demethylase and histidyl-hydroxylase NO66 (B4M7P8)
- Drosophila willistoni (Fruit fly): GK15670, Bifunctional lysine-specific demethylase and histidyl-hydroxylase NO66 (B4NP88)
- Drosophila yakuba (Fruit fly): GE16340, Bifunctional lysine-specific demethylase and histidyl-hydroxylase NO66 (B4Q068)
- Eremothecium gossypii (strain ATCC 10895 / CBS 109.51 / FGSC 9923 / NRRL Y-1056) (Yeast) (Ashbya gossypii): JHD1, JmjC domain-containing histone demethylation protein 1 (Q75AL5; by similarity)
- Gallus gallus (Chicken): RIOX1, Ribosomal oxygenase 1 (Q5ZMM1; physiological direction left-to-right; by similarity)
- Kluyveromyces lactis (strain ATCC 8585 / CBS 2359 / DSM 70799 / NBRC 1267 / NRRL Y-1140 / WM37) (Yeast) (Candida sphaerica): JHD1, JmjC domain-containing histone demethylation protein 1 (Q6CIC9; by similarity)
- Mycosarcoma maydis (Corn smut fungus) (Ustilago maydis): JHD1, JmjC domain-containing histone demethylation protein 1 (Q4P5U1; by similarity)
- Rattus norvegicus (Rat): Riox1, Ribosomal oxygenase 1 (D3ZU57; physiological direction left-to-right; by similarity)
- Salmo salar (Atlantic salmon): kdm8, Lysine-specific demethylase 8 (B5XF11)
- Schizosaccharomyces pombe (strain 972 / ATCC 24843) (Fission yeast): jhd1, Putative JmjC domain-containing histone demethylation protein 1 (O94603; by similarity)
- Xenopus laevis (African clawed frog): kdm2b, Lysine-specific demethylase 2B (Q640I9; by similarity)
- Xenopus tropicalis (Western clawed frog) (Silurana tropicalis): kdm8, Lysine-specific demethylase 8 (B2GUS6); kdm2a, Lysine-specific demethylase 2A (Q5U263; by similarity)
- Yarrowia lipolytica (strain CLIB 122 / E 150) (Yeast) (Candida lipolytica): JHD1, JmjC domain-containing histone demethylation protein 1 (Q6C423; by similarity)

Literature: PMID:16362057, PMID:20023638
